EC 4.2.1.10: 3-dehydroquinate dehydratase (BRENDA) (part 4 of 7)
Reaction: 3-dehydroquinate = 3-dehydroshikimate + H2O

Ki (continued):
- 0.139 mM for (1R,4R,5R)-1,4,5-trihydroxy-3-[3-(trifluoromethyl)phenyl]cyclohex-2-ene-1-carboxylic acid; Helicobacter pylori [Sanchez-Sixto 2008]
- 0.141 mM for (1R,4R,5R)-1,4,5-trihydroxy-3-(2-nitrophenyl)cyclohex-2-ene-1-carboxylic acid; Helicobacter pylori [Sanchez-Sixto 2008]
- 0.15 mM for 3-[(3R,5R,6R)-3-carboxy-3,5,6-trihydroxycyclohex-1-en-1-yl]benzoic acid; Helicobacter pylori [Sanchez-Sixto 2008]
- 0.188 mM for (1R,4R,5R)-1,4,5-trihydroxy-3-(2-hydroxy)ethylcyclohex-2-ene-1-carboxylic acid (at pH 7.0, 25°C, 50 mM Tris-HCl); Helicobacter pylori [Blanco 2014]
- 0.2 mM for (1R,4R,5R)-1,4,5-trihydroxycyclohex-2-ene-1-carboxylic acid; Mycobacterium tuberculosis [Le Sann 2004]
- 0.2 mM for 2,3-anhydroquinate (recombinant enzyme, pH 7.0, 25°C); Mycobacterium tuberculosis [Dias 2011]
- 0.282 mM for (1R,4R,5R)-1,4,5-trihydroxy-3-hydroxymethylcyclohex-2-en-1-carboxylic acid (at pH 7.0, 25°C, 50 mM Tris-HCl); Helicobacter pylori [Blanco 2014]
- 0.3 mM for citrazinic acid (recombinant enzyme, pH 7.0, 25°C); Mycobacterium tuberculosis [Dias 2011]
- 0.305 mM for (2R)-2-methyl-3-dehydroquinic acid (pH 7.2, 25°C); Salmonella enterica subsp. enterica serovar Typhi [Maneiro 2014]
- 0.34 mM for marein (pH 7.5, 25°C); Enterococcus faecalis [Cheung 2014]
- 0.37 mM for (1R,4R,5R)-1,4,5-trihydroxy-2-cyclohexene-1-carboxylic acid; Helicobacter pylori [Sanchez-Sixto 2008]
- 0.37 mM for 2,3-anhydroquinate; Helicobacter pylori [Robinson 2006]
- 0.4 mM for (1R,4R,5R)-3-(3-carbonitrilethien-2-yl)-1,4,5-trihydroxycyclohex-2-en-1-carboxylic acid (larger than 0.400 mM); Helicobacter pylori [Sanchez-Sixto 2008]
- 0.47 mM for 4-hydroxy-4-methyl-pent-2-enedioic acid (pH 7.0); Streptomyces coelicolor [Toscano 2007]
- 0.5 mM for (1S,3R,4R)-1,3,4-trihydroxy-5-methylenecyclohexanecarboxylic acid; Streptomyces coelicolor [Le Sann 2004]
- 0.59 mM for (1R,3R,4R)-1,3,4-trihydroxy-5-(thiophen-3-yl)phenyl-cyclohex-5-en-1-carboxylic acid (pH 8.2, 25°C); Mycobacterium tuberculosis [Sanchez-Sixto 2005]
- 0.6 mM for (1S,3R,4R)-1,3,4-trihydroxycyclohexanecarboxylic acid; Streptomyces coelicolor [Le Sann 2004]
- 0.65 mM for 4-hydroxy-2-hydroxymethyl-4-methyl-pent-2-enedioic acid (pH 7.0); Salmonella enterica subsp. enterica serovar Typhi [Toscano 2007]
- 0.7 mM for (1R,4S,5R)-3,3-difluoro-1,4,5-trihydroxycyclohexane-1-carboxylic acid; Streptomyces coelicolor, Mycobacterium tuberculosis [Frederickson 2004]
- 0.7 mM for (1S,3R,4R,5E)-1,3,4-trihydroxy-5-(methylimino)cyclohexanecarboxylic acid; Mycobacterium tuberculosis [Le Sann 2004]
- 0.76 mM for 3-hydroxy-cyclohex-1-ene-1,3-dicarboxylic acid (pH 7.0); Streptomyces coelicolor [Toscano 2007]
- 0.83 mM for (1R,3R,4R)-1,3,4-trihydroxy-5-(furan-3-yl)phenylcyclohex-5-en-1-carboxylic acid (pH 8.2, 25°C); Mycobacterium tuberculosis [Sanchez-Sixto 2005]
- 0.99 mM for 4-hydroxy-4-methyl-pent-2-enedioic acid (pH 7.0); Salmonella enterica subsp. enterica serovar Typhi [Toscano 2007]
- 1 mM for 4-hydroxy-2-hydroxymethyl-4-methyl-pent-2-enedioic acid (pH 7.0); Streptomyces coelicolor [Toscano 2007]
- 1.2 mM for (1S,3R,4R)-1,3,4-trihydroxycyclohexanecarboxylic acid; Mycobacterium tuberculosis [Le Sann 2004]
- 1.5 mM for (1R,3R,4R)-1,3,4-trihydroxy-5-(3-fluoro)phenylcyclo-hex-5-en-1-carboxylic acid (pH 8.2, 25°C); Mycobacterium tuberculosis [Sanchez-Sixto 2005]
- 1.5 mM for (1R,3R,4R)-1,3,4-trihydroxy-5-phenylcyclohex-5-en-1-carboxylic acid (pH 8.2, 25°C); Mycobacterium tuberculosis [Sanchez-Sixto 2005]
- 1.5 mM for (1R,4S,5R)-3-fluoro-1,4,5-trihydroxy-2-cyclohexene-1-carboxylic acid; Salmonella enterica subsp. enterica serovar Typhi [Frederickson 2004]
- 1.5 mM for (1S,3R,4R)-1,3,4-trihydroxycyclohexanecarboxylic acid; Aspergillus nidulans [Le Sann 2004]
- 1.7 mM for 3-hydroxy-cyclohex-1-ene-1,3-dicarboxylic acid (pH 7.0); Salmonella enterica subsp. enterica serovar Typhi [Toscano 2007]
- 1.8 mM for (1R,3R,4R)-1,3,4-trihydroxy-5-(4-fluoro)phenylcyclo-hex-5-en-1-carboxylic acid (pH 8.2, 25°C); Mycobacterium tuberculosis [Sanchez-Sixto 2005]
- 11 mM for sulfate (pH 7, 25°C); Streptomyces coelicolor [Evans 2002]
- 150 mM for (1R,3R,4R)-1,3,4-trihydroxy-5-(3-carboxylic)phenylcyclohex-5-en-1-carboxylic acid (pH 8.2, 25°C); Mycobacterium tuberculosis [Sanchez-Sixto 2005]
- 17 mM for (1R,3R,4R)-1,3,4-trihydroxy-5-(4-trifluoromethyl)phenylcyclohex-5-en-1-carboxylic acid (pH 8.2, 25°C); Mycobacterium tuberculosis [Sanchez-Sixto 2005]
- 2.125 mM for (1R,3R,4R)-1,3,4-trihydroxy-5-(3-trifluoromethyl)phenylcyclohex-5-en-1-carboxylic acid (pH 8.2, 25°C); Mycobacterium tuberculosis [Sanchez-Sixto 2005]
- 2.2 mM for (1S,3R,4R,5E)-1,3,4-trihydroxy-5-(methylimino)cyclohexanecarboxylic acid; Aspergillus nidulans [Le Sann 2004]
- 2.44 mM for (1R,3R,4R)-1,3,4-trihydroxy-5-(3,5-difluoro)phenylcyclohex-5-en-1-carboxylic acid (pH 8.2, 25°C); Mycobacterium tuberculosis [Sanchez-Sixto 2005]
- 2.5 mM for (1S,3R,4R,5E)-1,3,4-trihydroxy-5-(methylimino)cyclohexanecarboxylic acid; Streptomyces coelicolor [Le Sann 2004]
- 3 mM for (1R,4R,5R)-1,4,5-trihydroxycyclohex-2-ene-1-carboxylic acid; Salmonella enterica subsp. enterica serovar Typhimurium [Le Sann 2004]
- 4.5 mM for (1S,3R,4R)-1,3,4-trihydroxycyclohexanecarboxylic acid; Salmonella enterica subsp. enterica serovar Typhimurium [Le Sann 2004]
- 45 mM for (1R,3R,4R)-1,3,4-trihydroxy-5-(pyridine-3-yl)cyclohex-5-en-1-carboxylic acid (pH 8.2, 25°C); Mycobacterium tuberculosis [Sanchez-Sixto 2005]
- 7 mM for phosphate (pH 7, 25°C); Streptomyces coelicolor [Evans 2002]
- 8 mM for (1R,4S,5R)-3,3-difluoro-1,4,5-trihydroxycyclohexane-1-carboxylic acid; Salmonella enterica subsp. enterica serovar Typhi [Frederickson 2004]
- 95 mM for (1R,3R,4R)-1,3,4-trihydroxy-5-(3-hydroxy)phenylcyclohex-5-en-1-carboxylic acid (pH 8.2, 25°C); Mycobacterium tuberculosis [Sanchez-Sixto 2005]

IC50:
- 0.00000084 mM for (4R,6R,7S)-2-(1-cyclopropylethyl)-4,6,7-trihydroxy-4,5,6,7-tetrahydro-1-benzothiophene-4-carboxylic acid (pH 7.5, 25°C); Streptomyces coelicolor [Paz 2011]
- 0.0000011 mM for (4R,6R,7S)-2-[(1E)-2-cyclopropylprop-1-en-1-yl]-4,6,7-trihydroxy-4,5,6,7-tetrahydro-1-benzothiophene-4-carboxylic acid (pH 7.5, 25°C); Streptomyces coelicolor [Paz 2011]
- 0.0000022 mM for (1R,4R,5R)-1,4,5-trihydroxy-3-[(3-nitrophenyl)ethynyl]cyclohex-2-ene-1-carboxylic acid (pH 7.5, 25°C); Streptomyces coelicolor [Tran 2011]
- 0.0000069 mM for (1R,4R,5R)-1,4,5-trihydroxy-3-[[3-(trifluoromethyl)phenyl]ethynyl]cyclohex-2-ene-1-carboxylic acid (pH 7.5, 25°C); Streptomyces coelicolor [Tran 2011]
- 0.0000071 mM for (1R,4R,5R)-1,4,5-trihydroxy-3-(thiophen-2-ylethynyl)cyclohex-2-ene-1-carboxylic acid (pH 7.5, 25°C); Streptomyces coelicolor [Tran 2011]
- 0.0000075 mM for (1R,4R,5R)-3-(1,3-benzothiazol-2-ylethynyl)-1,4,5-trihydroxycyclohex-2-ene-1-carboxylic acid (pH 7.5, 25°C); Streptomyces coelicolor [Tran 2011]
- 0.000012 mM for (1R,4R,5R)-3-[(4-fluorophenyl)ethynyl]-1,4,5-trihydroxycyclohex-2-ene-1-carboxylic acid (pH 7.5, 25°C); Streptomyces coelicolor [Tran 2011]
- 0.000022 mM for (4R,6R,7S)-4,6,7-trihydroxy-2-(2-hydroxyethyl)-4,5,6,7-tetrahydro-1-benzothiophene-4-carboxylic acid (pH 7.5, 25°C); Streptomyces coelicolor [Paz 2011]
- 0.000026 mM for (2R)-2-p-methoxybenzyl-3-dehydroquinic acid (pH not specified in the publication, temperature not specified in the publication); Mycobacterium tuberculosis [Peon 2010]
- 0.000028 mM for (1R,4R,5R)-1,4,5-trihydroxy-3-(phenylethynyl)cyclohex-2-ene-1-carboxylic acid (pH 7.5, 25°C); Streptomyces coelicolor [Tran 2011]
- 0.000028 mM for (1R,4S,5R)-3-(1-benzothiophen-2-ylmethoxy)-1,4,5-trihydroxycyclohex-2-ene-1-carboxylic acid (at pH 7.0 and 25°C); Mycobacterium tuberculosis [Blanco 2014]
- 0.000028 mM for benzo[b]thiophen-5-yl-3-dehydroquinic acid (pH not specified in the publication, temperature not specified in the publication); Mycobacterium tuberculosis [Peon 2010]
- 0.000035 mM for (1R,4S,5R)-1,4,5-trihydroxy-3-(naphthalen-2-ylmethoxy)cyclohex-2-ene-1-carboxylic acid (at pH 7.0 and 25°C); Mycobacterium tuberculosis [Blanco 2014]
- 0.000042 mM for (1R,4S,5R)-1,4,5-trihydroxy-3-[(5-methyl-1-benzothiophen-2-yl)methoxy]cyclohex-2-ene-1-carboxylic acid (at pH 7.0 and 25°C); Mycobacterium tuberculosis [Blanco 2014]
- 0.000047 mM for (2R)-2-pentafluoro-benzyl-3-dehydroquinic acid (pH not specified in the publication, temperature not specified in the publication); Mycobacterium tuberculosis [Peon 2010]
- 0.000049 mM for (4R,6R,7S)-4,6,7-trihydroxy-2-(2-hydroxyethyl)-4,5,6,7-tetrahydro-1-benzothiophene-4-carboxylic acid (pH 7.5, 25°C); Mycobacterium tuberculosis [Paz 2011]
- 0.000052 mM for (4R,6R,7S)-2-ethenyl-4,6,7-trihydroxy-4,5,6,7-tetrahydro-1-benzothiophene-4-carboxylic acid (pH 7.5, 25°C); Mycobacterium tuberculosis [Paz 2011]
- 0.000069 mM for (4R,6R,7S)-2-ethyl-4,6,7-trihydroxy-4,5,6,7-tetrahydro-1-benzothiophene-4-carboxylic acid (pH 7.5, 25°C); Mycobacterium tuberculosis [Paz 2011]
- 0.000089 mM for (2R)-2-p-methylbenzyl-3-dehydroquinic acid (pH not specified in the publication, temperature not specified in the publication); Mycobacterium tuberculosis [Peon 2010]
- 0.00009 mM for (4R,6R,7S)-2-(1-cyclopropylethyl)-4,6,7-trihydroxy-4,5,6,7-tetrahydro-1-benzothiophene-4-carboxylic acid (pH 7.5, 25°C); Mycobacterium tuberculosis [Paz 2011]
- 0.000093 mM for (4R,6R,7S)-4,6,7-trihydroxy-2-[(1Z)-prop-1-en-1-yl]-4,5,6,7-tetrahydro-1-benzothiophene-4-carboxylic acid (pH 7.5, 25°C); Streptomyces coelicolor [Paz 2011]
- 0.000094 mM for (1R,4R,5R)-3-(1,3-benzothiazol-2-ylethynyl)-1,4,5-trihydroxycyclohex-2-ene-1-carboxylic acid (pH 7.5, 25°C); Helicobacter pylori [Tran 2011]
- 0.000097 mM for (4R,6R,7S)-4,6,7-trihydroxy-2-[(1Z)-prop-1-en-1-yl]-4,5,6,7-tetrahydro-1-benzothiophene-4-carboxylic acid (pH 7.5, 25°C); Mycobacterium tuberculosis [Paz 2011]
- 0.000098 mM for (1R,4R,5R)-1,4,5-trihydroxy-3-[(3-nitrophenyl)ethynyl]cyclohex-2-ene-1-carboxylic acid (pH 7.5, 25°C); Helicobacter pylori [Tran 2011]
- 0.000103 mM for (1R,4R,5R)-1,4,5-trihydroxy-3-[[3-(trifluoromethyl)phenyl]ethynyl]cyclohex-2-ene-1-carboxylic acid (pH 7.5, 25°C); Helicobacter pylori [Tran 2011]
- 0.000106 mM for (1R,4R,5R)-3-[(4-fluorophenyl)ethynyl]-1,4,5-trihydroxycyclohex-2-ene-1-carboxylic acid (pH 7.5, 25°C); Helicobacter pylori [Tran 2011]
- 0.000108 mM for (1R,4R,5R)-1,4,5-trihydroxy-3-[[3-(trifluoromethyl)phenyl]ethynyl]cyclohex-2-ene-1-carboxylic acid (pH 7.5, 25°C); Mycobacterium tuberculosis [Tran 2011]
- 0.00011 mM for (4R,6R,7S)-2-[(1E)-2-cyclopropylprop-1-en-1-yl]-4,6,7-trihydroxy-4,5,6,7-tetrahydro-1-benzothiophene-4-carboxylic acid (pH 7.5, 25°C); Mycobacterium tuberculosis [Paz 2011]
- 0.000122 mM for (4R,6R,7S)-4,6,7-trihydroxy-2-(2-hydroxyethyl)-4,5,6,7-tetrahydro-1-benzothiophene-4-carboxylic acid (pH 7.5, 25°C); Helicobacter pylori [Paz 2011]
- 0.000126 mM for (1R,4R,5R)-3-(1,3-benzothiazol-2-ylethynyl)-1,4,5-trihydroxycyclohex-2-ene-1-carboxylic acid (pH 7.5, 25°C); Mycobacterium tuberculosis [Tran 2011]
- 0.000133 mM for (1R,4R,5R)-1,4,5-trihydroxy-3-[(3-nitrophenyl)ethynyl]cyclohex-2-ene-1-carboxylic acid (pH 7.5, 25°C); Mycobacterium tuberculosis [Tran 2011]
- 0.00016 mM for benzo[b]thiophen-5-yl-3-dehydroquinic acid (pH and temperature not specified in the publication); Helicobacter pylori [Peon 2010]
- 0.000168 mM for (1R,4R,5R)-1,4,5-trihydroxy-3-(quinolin-3-ylethynyl)cyclohex-2-ene-1-carboxylic acid (pH 7.5, 25°C); Streptomyces coelicolor [Tran 2011]
- 0.00017 mM for (2R)-2-p-methoxybenzyl-3-dehydroquinic acid (pH and temperature not specified in the publication); Helicobacter pylori [Peon 2010]
- 0.000171 mM for (1R,4R,5R)-1,4,5-trihydroxy-3-(pyridin-3-ylethynyl)cyclohex-2-ene-1-carboxylic acid (pH 7.5, 25°C); Streptomyces coelicolor [Tran 2011]
- 0.000187 mM for (1R,4R,5R)-1,4,5-trihydroxy-3-(thiophen-2-ylethynyl)cyclohex-2-ene-1-carboxylic acid (pH 7.5, 25°C); Mycobacterium tuberculosis [Tran 2011]
- 0.00019 mM for (4R,6R,7S)-4,6,7-trihydroxy-2-(propan-2-yl)-4,5,6,7-tetrahydro-1-benzothiophene-4-carboxylic acid (pH 7.5, 25°C); Mycobacterium tuberculosis [Paz 2011]
- 0.00025 mM for (2R)-2-p-methylbenzyl-3-dehydroquinic acid (pH and temperature not specified in the publication); Helicobacter pylori [Peon 2010]
- 0.000253 mM for (1R,4R,5R)-1,4,5-trihydroxy-3-(phenylethynyl)cyclohex-2-ene-1-carboxylic acid (pH 7.5, 25°C); Helicobacter pylori [Tran 2011]
- 0.0003 mM for (4R,6R,7S)-4,6,7-trihydroxy-4,5,6,7-tetrahydro-1-benzothiophene-4-carboxylic acid (pH 7.5, 25°C); Mycobacterium tuberculosis [Paz 2011]
- 0.000316 mM for (1R,4R,5R)-1,4,5-trihydroxy-3-(thiophen-2-ylethynyl)cyclohex-2-ene-1-carboxylic acid (pH 7.5, 25°C); Helicobacter pylori [Tran 2011]
- 0.00032 mM for (4R,6R,7S)-2-ethyl-4,6,7-trihydroxy-4,5,6,7-tetrahydro-1-benzothiophene-4-carboxylic acid (pH 7.5, 25°C); Streptomyces coelicolor, Helicobacter pylori [Paz 2011]
- 0.00035 mM for (4R,6R,7S)-4,6,7-trihydroxy-2-[(1Z)-prop-1-en-1-yl]-4,5,6,7-tetrahydro-1-benzothiophene-4-carboxylic acid (pH 7.5, 25°C); Helicobacter pylori [Paz 2011]
- 0.000356 mM for (1R,4R,5R)-1,4,5-trihydroxy-3-(phenylethynyl)cyclohex-2-ene-1-carboxylic acid (pH 7.5, 25°C); Mycobacterium tuberculosis [Tran 2011]
- 0.0004 mM for (4R,6R,7S)-4,6,7-trihydroxy-2-methyl-4,5,6,7-tetrahydro-1-benzothiophene-4-carboxylic acid (pH 7.5, 25°C); Mycobacterium tuberculosis [Paz 2011]
- 0.000548 mM for (1R,4R,5R)-3-[(4-fluorophenyl)ethynyl]-1,4,5-trihydroxycyclohex-2-ene-1-carboxylic acid (pH 7.5, 25°C); Mycobacterium tuberculosis [Tran 2011]
- 0.0006 mM for (4R,6R,7S)-2-(1-cyclopropylethyl)-4,6,7-trihydroxy-4,5,6,7-tetrahydro-1-benzothiophene-4-carboxylic acid (pH 7.5, 25°C); Helicobacter pylori [Paz 2011]
- 0.000712 mM for (1R,4R,5R)-1,4,5-trihydroxy-3-(pyridin-3-ylethynyl)cyclohex-2-ene-1-carboxylic acid (pH 7.5, 25°C); Helicobacter pylori [Tran 2011]
- 0.00081 mM for (4R,6R,7S)-2-ethenyl-4,6,7-trihydroxy-4,5,6,7-tetrahydro-1-benzothiophene-4-carboxylic acid (pH 7.5, 25°C); Streptomyces coelicolor [Paz 2011]
- 0.00086 mM for (4R,6R,7S)-4,6,7-trihydroxy-2-(prop-2-en-1-yl)-4,5,6,7-tetrahydro-1-benzothiophene-4-carboxylic acid (pH 7.5, 25°C); Mycobacterium tuberculosis [Paz 2011]
- 0.000885 mM for (1R,4R,5R)-1,4,5-trihydroxy-3-(quinolin-3-ylethynyl)cyclohex-2-ene-1-carboxylic acid (pH 7.5, 25°C); Mycobacterium tuberculosis [Tran 2011]
- 0.00108 mM for (4R,6R,7S)-2-[(1E)-2-cyclopropylprop-1-en-1-yl]-4,6,7-trihydroxy-4,5,6,7-tetrahydro-1-benzothiophene-4-carboxylic acid (pH 7.5, 25°C); Helicobacter pylori [Paz 2011]
- 0.001203 mM for (1R,4R,5R)-1,4,5-trihydroxy-3-(quinolin-3-ylethynyl)cyclohex-2-ene-1-carboxylic acid (pH 7.5, 25°C); Helicobacter pylori [Tran 2011]
- 0.00126 mM for (4R,6R,7S)-2-ethenyl-4,6,7-trihydroxy-4,5,6,7-tetrahydro-1-benzothiophene-4-carboxylic acid (pH 7.5, 25°C); Helicobacter pylori [Paz 2011]
- 0.0016 mM for (4R,6R,7S)-4,6,7-trihydroxy-2-methyl-4,5,6,7-tetrahydro-1-benzothiophene-4-carboxylic acid (pH 7.5, 25°C); Helicobacter pylori [Paz 2011]
- 0.0018 mM for (4R,6R,7S)-4,6,7-trihydroxy-2-(prop-2-en-1-yl)-4,5,6,7-tetrahydro-1-benzothiophene-4-carboxylic acid (pH 7.5, 25°C); Streptomyces coelicolor [Paz 2011]
- 0.0019 mM for (4R,6R,7S)-4,6,7-trihydroxy-2-(propan-2-yl)-4,5,6,7-tetrahydro-1-benzothiophene-4-carboxylic acid (pH 7.5, 25°C); Streptomyces coelicolor [Paz 2011]
- 0.002194 mM for (1R,4R,5R)-1,4,5-trihydroxy-3-(pyridin-3-ylethynyl)cyclohex-2-ene-1-carboxylic acid (pH 7.5, 25°C); Mycobacterium tuberculosis [Tran 2011]
- 0.0026 mM for (2R)-2-pentafluoro-benzyl-3-dehydroquinic acid (pH and temperature not specified in the publication); Helicobacter pylori [Peon 2010]
- 0.00315 mM for (4R,6R,7S)-4,6,7-trihydroxy-2-methyl-4,5,6,7-tetrahydro-1-benzothiophene-4-carboxylic acid (pH 7.5, 25°C); Streptomyces coelicolor [Paz 2011]
- 0.0034 mM for (4R,6R,7S)-4,6,7-trihydroxy-2-(propan-2-yl)-4,5,6,7-tetrahydro-1-benzothiophene-4-carboxylic acid (pH 7.5, 25°C); Helicobacter pylori [Paz 2011]
- 0.0097 mM for (4R,6R,7S)-4,6,7-trihydroxy-4,5,6,7-tetrahydro-1-benzothiophene-4-carboxylic acid (pH 7.5, 25°C); Streptomyces coelicolor [Paz 2011]
- 0.0171 mM for 3-[(Z)-[(5Z)-3-ethyl-5-[[4-(2-methoxy-2-oxoethoxy)phenyl]methylidene]-4-oxo-1,3-thiazolidin-2-ylidene]amino]benzoic acid (pH 7.0, 25°C); Mycobacterium tuberculosis [Petersen 2015]
- 0.031 mM for 2-[(4,5,6,7-tetrahydro-1-benzothiophen-3-ylcarbonyl)amino]benzoic acid (in 50 mM HEPES, pH 7.5, at 22°C); Clostridioides difficile [Ratia 2014]
- 0.0315 mM for 3-[(Z)-[(5Z)-5-[[4-(benzyloxy)phenyl]methylidene]-3-methyl-4-oxo-1,3-thiazolidin-2-ylidene]amino]benzoic acid (pH 7.0, 25°C); Mycobacterium tuberculosis [Petersen 2015]
- 0.034 mM for (4R,6R,7S)-4,6,7-trihydroxy-4,5,6,7-tetrahydro-1-benzothiophene-4-carboxylic acid (pH 7.5, 25°C); Helicobacter pylori [Paz 2011]
- 0.034 mM for 2,5-dichloro-N-(4-phenyl-1,3-thiazol-2-yl)benzenesulfonamide (in 50 mM HEPES, pH 7.5, at 22°C); Clostridioides difficile [Ratia 2014]
- 0.035 mM for 2,5-dichloro-N-(6-methoxy-1,3-benzothiazol-2-yl)benzenesulfonamide (in 50 mM HEPES, pH 7.5, at 22°C); Clostridioides difficile [Ratia 2014]
- 0.038 mM for (4R,6R,7S)-4,6,7-trihydroxy-2-(prop-2-en-1-yl)-4,5,6,7-tetrahydro-1-benzothiophene-4-carboxylic acid (pH 7.5, 25°C); Helicobacter pylori [Paz 2011]
- 0.061 mM for HTS 11955; Helicobacter pylori [Liu 2008]
- 0.0845 mM for RH00573; Helicobacter pylori [Liu 2008]

KM:
- 0.011 mM for (2R)-2-methyl-3-dehydroquinic acid (pH 7.2, 25°C); Mycobacterium tuberculosis [Maneiro 2014]
- 0.0114 mM for (2R)-2-(4-methoxybenzyl)-3-dehydroquinic acid (mutant enzyme N12S, in Tris/acetic acid (50 mM, pH 7.0) at 25°C); Mycobacterium tuberculosis [Coderch 2014]
- 0.0146 mM for (2R)-2-(4-methoxybenzyl)-3-dehydroquinic acid (wild type enzyme, in Tris/acetic acid (50 mM, pH 7.0) at 25°C); Mycobacterium tuberculosis [Coderch 2014]
- 0.015 mM for 3-dehydroquinate; Escherichia coli [Kleanthous 1992]
- 0.015 mM for 3-dehydroquinate (at pH 7.0, 25°C); Mycobacterium tuberculosis [Prazeres 2009]
- 0.015 mM for 3-dehydroquinate (pH 7.2, 25°C); Mycobacterium tuberculosis [Maneiro 2014]
- 0.018 mM for 3-dehydroquinate; Escherichia coli, Salmonella enterica subsp. enterica serovar Typhi [Chaudhuri 1986, Chaudhuri 1987, Moore 1993]
- 0.018 mM for dehydroquinate; Salmonella enterica subsp. enterica serovar Typhimurium [Le Sann 2004]
- 0.021 mM for 3-dehydroquinate (wild-type enzyme, pH 7.5, 37°C); Salmonella enterica [Light 2011b]
- 0.024 mM for 3-dehydroquinate (pH 7, 25°C); Mycobacterium tuberculosis [Evans 2002]
- 0.024 mM for 3-dehydroquinate (pH 7.2, 25°C); Salmonella enterica subsp. enterica serovar Typhi [Maneiro 2014]
- 0.03 mM for 3-dehydroquinate (mutant enzyme E86Q, at pH 7.5 and 37°C); Salmonella enterica [Light 2013]
- 0.033 mM for 3-dehydroquinate (mutant K170M, pH 7.5, 37°C); Salmonella enterica [Light 2011b]
- 0.036 mM for 3-dehydroquinate (pH 7.5, 25°C); Mycobacterium tuberculosis [Tran 2011]
- 0.036 mM for 3-dehydroquinate (wild-type enzyme, pH 7.5, 37°C); Clostridioides difficile [Light 2011b]
- 0.037 mM for 3-dehydroquinate; Pisum sativum [Deka 1994]
- 0.04 mM for 3-dehydroquinate (apparent Km, pDQD); Gluconobacter oxydans [Adachi 2008]
- 0.046 mM for 3-dehydroquinate (mutant enzyme E86A, at pH 7.5 and 37°C); Salmonella enterica [Light 2013]
- 0.05 mM for 3-dehydroquinate (apparent Km, sDQD); Gluconobacter oxydans [Adachi 2008]
- 0.052 mM for 3-dehydroquinate (pH 7.5, 25°C); Mycobacterium tuberculosis [Tran 2010]
- 0.053 mM for 3-dehydroquinate (wild type enzyme, at pH 7.5 and 37°C); Salmonella enterica [Light 2013]
- 0.064 mM for dehydroquinate; Mycobacterium tuberculosis [Le Sann 2004]
- 0.065 mM for 3-dehydroquinate (pH 7.5, 25°C); Enterococcus faecalis [Cheung 2014]
- 0.0679 mM for 3-dehydroquinate (pH not specified in the publication, temperature not specified in the publication); Butyrivibrio crossotus [Liu 2015]
- 0.075 mM for 3-dehydroquinate (pH 7.5, 25°C); Helicobacter pylori [Tran 2011]
- 0.0769 mM for 3-dehydroquinate (pH 7.5, 25°C); Streptomyces coelicolor [Tran 2010]
- 0.1 mM for 3-dehydroquinate (pH 7, 25°C); Streptomyces coelicolor [Evans 2002]
- 0.1071 mM for 3-dehydroquinate (pH not specified in the publication, temperature not specified in the publication); Bacillus subtilis [Liu 2015]
- 0.121 mM for 3-dehydroquinate; Amycolatopsis methanolica [Euverink 1992]
- 0.1316 mM for 3-dehydroquinate (pH not specified in the publication, temperature not specified in the publication); Klebsiella pneumoniae [Liu 2015]
- 0.134 mM for 3-dehydroquinate (pH not specified in the publication, temperature not specified in the publication); Geobacillus sp. Y4.1MC1 [Liu 2015]
- 0.1415 mM for 3-dehydroquinate (pH not specified in the publication, temperature not specified in the publication); Streptomyces acidiscabies [Liu 2015]
- 0.15 mM for 3-dehydroquinate; Aspergillus nidulans [Kleanthous 1992]
- 0.15 mM for dehydroquinate; Aspergillus nidulans [Le Sann 2004]
- 0.1588 mM for 3-dehydroquinate (pH not specified in the publication, temperature not specified in the publication); Xylella fastidiosa [Liu 2015]
- 0.1599 mM for 3-dehydroquinate (pH not specified in the publication, temperature not specified in the publication); Micromonospora lupini [Liu 2015]
- 0.1776 mM for (2R)-2-(4-methoxybenzyl)-3-dehydroquinic acid (mutant enzyme D88N, in Tris/acetic acid (50 mM, pH 8.0) at 25°C); Mycobacterium tuberculosis [Coderch 2014]
- 0.1807 mM for 3-dehydroquinate (pH not specified in the publication, temperature not specified in the publication); Thermodesulfobium narugense [Liu 2015]
- 0.1877 mM for 3-dehydroquinate (pH not specified in the publication, temperature not specified in the publication); Escherichia coli [Liu 2015]
- 0.2026 mM for 3-dehydroquinate (pH not specified in the publication, temperature not specified in the publication); Psychromonas ingrahamii [Liu 2015]
- 0.2032 mM for 3-dehydroquinate (pH not specified in the publication, temperature not specified in the publication); Psychrobacter sp. PRwf-1 [Liu 2015]
- 0.21 mM for 3-dehydroquinate (pH 7.5, 25°C); Streptomyces coelicolor [Tran 2011]
- 0.2107 mM for 3-dehydroquinate (pH not specified in the publication, temperature not specified in the publication); Alcanivorax borkumensis [Liu 2015]
- 0.228 mM for 3-dehydroquinate (pH 7.5, 25°C); Helicobacter pylori [Tran 2010]
- 0.2555 mM for 3-dehydroquinate (pH not specified in the publication, temperature not specified in the publication); Ruminococcus champanellensis [Liu 2015]
- 0.2814 mM for 3-dehydroquinate (pH not specified in the publication, temperature not specified in the publication); Corynebacterium glutamicum [Liu 2015]
- 0.3045 mM for 3-dehydroquinate (pH not specified in the publication, temperature not specified in the publication); Natranaerobius thermophilus [Liu 2015]
- 0.3685 mM for 3-dehydroquinate (pH not specified in the publication, temperature not specified in the publication); Acetivibrio clariflavus [Liu 2015]
- 0.4008 mM for 3-dehydroquinate (pH not specified in the publication, temperature not specified in the publication); Lancefieldella rimae [Liu 2015]
- 0.44 mM for 3-dehydroquinate; Escherichia coli [Mitsuhashi 1954]
- 0.4485 mM for 3-dehydroquinate (pH not specified in the publication, temperature not specified in the publication); Arthrobacter crystallopoietes [Liu 2015]
- 0.4787 mM for 3-dehydroquinate (pH not specified in the publication, temperature not specified in the publication); Klebsiella aerogenes [Liu 2015]
- 0.48 mM for 3-dehydroquinate (at pH 7.0, 25°C); Helicobacter pylori [Prazeres 2009]
- 0.5261 mM for 3-dehydroquinate (pH not specified in the publication, temperature not specified in the publication); Halanaerobium hydrogeniformans [Liu 2015]
- 0.59 mM for 3-dehydroquinate; Helicobacter pylori [Bottomley 1996]
- 0.6 mM for 3-dehydroquinate; Streptomyces coelicolor [White 1990]
- 0.6016 mM for 3-dehydroquinate (pH not specified in the publication, temperature not specified in the publication); Alicyclobacillus acidocaldarius [Liu 2015]
- 0.6173 mM for 3-dehydroquinate (pH not specified in the publication, temperature not specified in the publication); Pseudomonas putida [Liu 2015]
- 0.6245 mM for 3-dehydroquinate (pH not specified in the publication, temperature not specified in the publication); Mycobacterium tuberculosis [Liu 2015]
- 0.65 mM for dehydroquinate; Streptomyces coelicolor [Le Sann 2004]
- 0.778 mM for 3-dehydroquinate (pH not specified in the publication, temperature not specified in the publication); Gluconobacter oxydans [Liu 2015]
- 0.8704 mM for 3-dehydroquinate (pH not specified in the publication, temperature not specified in the publication); Citrobacter koseri [Liu 2015]
- 1.2186 mM for 3-dehydroquinate (pH not specified in the publication, temperature not specified in the publication); Thermomonospora curvata [Liu 2015]
- 2.94 mM for 3-dehydroquinate (pH 7.0, 25°C); Pseudomonas aeruginosa [Reiling 2014]

References:
[Mitsuhashi 1954] Mitsuhashi, S.; Davis, B.D. Aromatic biosynthesis. XII. Conversion of 5-dehydroquinic acid to 5-dehydroshikimic acid by 5-dehydroquinase (1954), Biochim. Biophys. Acta, 15, 54-61.
[Chaudhuri 1986] Chaudhuri, S.; Lambert, J.M.; McColl, L.A.; Coggins, J.R. Purification and characterization of 3-dehydroquinase from Escherichia coli (1986), Biochem. J., 239, 699-704.
[Chaudhuri 1987] Chaudhuri, S.; Duncan, K.; Coggins, J.R. 3-Dehydroquinate dehydratase from Escherichia coli (1987), Methods Enzymol., 142, 320-324.
[Bottomley 1996] Bottomley, J.R.; Clayton, C.L.; Chalk, P.A.; Kleanthous, C. Cloning, sequencing, expression, purification and preliminary characterization of a type II dehydroquinase from Helicobacter pylori (1996), Biochem. J., 319, 559-565.
[Moore 1993] Moore, J.D.; Hawkins, A.R.; Charles, I.G.; Deka, R.; Coggins, J.R.; Cooper, A.; Kelly, S.M.; Price, N.C. Characterization of the type I dehydroquinase from Salmonella typhi (1993), Biochem. J., 295, 277-285.
[White 1990] White, P.J.; Young, J.; Hunter, I.S.; Nimmo, H.G.; Coggins, J.R. The purification and characterization of 3-dehydroquinase from Streptomyces coelicolor (1990), Biochem. J., 265, 735-738.
[Deka 1994] Deka, R.K.; Anton, I.A.; Dunbar, B.; Coggins, J.R. The characterisation of the shikimate pathway enzyme dehydroquinase from Pisum sativum (1994), FEBS Lett., 349, 397-402.
[Kleanthous 1992] Kleanthous, C.; Deka, R.; Davis, K.; Kelly, S.M.; Cooper, A.; Harding, S.E.; Price, N.C.; Hawkins, A.R.; Coggins, J.R. A comparison of the enzymological and biophysical properties of two distinct classes of dehydroquinase enzymes (1992), Biochem. J., 282, 687-695.
[Euverink 1992] Euverink, G.J.W.; Hessels, G.I.; Vrijbloed, J.W.; Coggins, J.R.; Dijkhuizen, L. Purification and characterization of a dual function 3-dehydroquinate dehydratase from Amycolatopsis methanolica (1992), J. Gen. Microbiol., 138, 2449-2457.
[Evans 2002] Evans, L.D.B.; Roszak, A.W.; Noble, L.J.; Robinson, D.A.; Chalk, P.A.; Matthews, J.L.; Coggins, J.R.; Price, N.C.; Lapthorn, A.J. Specificity of substrate recognition by type II dehydroquinases as revealed by binding of polyanions (2002), FEBS Lett., 530, 24-30.
[Sanchez-Sixto 2005] Sanchez-Sixto, C.; Prazeres, V.F.; Castedo, L.; Lamb, H.; Hawkins, A.R.; Gonzalez-Bello, C. Structure-based design, synthesis, and biological evaluation of inhibitors of Mycobacterium tuberculosis type II dehydroquinase (2005), J. Med. Chem., 48, 4871-4881.
[Robinson 2006] Robinson, D.A.; Stewart, K.A.; Price, N.C.; Chalk, P.A.; Coggins, J.R.; Lapthorn, A.J. Crystal structures of Helicobacter pylori type II dehydroquinase inhibitor complexes: New Directions for Inhibitor Design (2006), J. Med. Chem., 49, 1282-1290.
[Le Sann 2004] Le Sann, C.; Gower, M.A.; Abell, A.D. Inhibitors of types I and II dehydroquinase (2004), Mini Rev. Med. Chem., 4, 747-756.
[Frederickson 2004] Frederickson, M.; Roszak, A.W.; Coggins, J.R.; Lapthorn, A.J.; Abell, C. (1R,4S,5R)-3-Fluoro-1,4,5-trihydroxy-2-cyclohexene-1-carboxylic acid: the fluoro analogue of the enolate intermediate in the reaction catalyzed by type II dehydroquinases (2004), Org. Biomol. Chem., 2, 1592-1596.
[Toscano 2007] Toscano, M.D.; Payne, R.J.; Chiba, A.; Kerbarh, O.; Abell, C. Nanomolar inhibition of type II dehydroquinase based on the enolate reaction mechanism (2007), ChemMedChem, 2, 101-112.
[Liu 2008] Liu, J.S.; Cheng, W.C.; Wang, H.J.; Chen, Y.C.; Wang, W.C. Structure-based inhibitor discovery of Helicobacter pylori dehydroquinate synthase (2008), Biochem. Biophys. Res. Commun., 373, 1-7.
[Adachi 2008] Adachi, O.; Ano, Y.; Toyama, H.; Matsushita, K. A novel 3-dehydroquinate dehydratase catalyzing extracellular formation of 3-dehydroshikimate by oxidative fermentation of Gluconobacter oxydans IFO 3244 (2008), Biosci. Biotechnol. Biochem., 72, 1475-1482.
[Sanchez-Sixto 2008] Sanchez-Sixto, C.; Prazeres, V.F.; Castedo, L.; Suh, S.W.; Lamb, H.; Hawkins, A.R.; Canada, F.J.; Jimenez-Barbero, J.; Gonzalez-Bello, C. Competitive inhibitors of Helicobacter pylori type II dehydroquinase: synthesis, biological evaluation, and NMR studies (2008), ChemMedChem, 3, 756-770.
[Prazeres 2009] Prazeres, V.; Castedo, L.; Lamb, H.; Hawkins, A.; González-Bello, C. 2-Substituted-3-dehydroquinic acids as potent competitive inhibitors of type II dehydroquinase (2009), ChemMedChem, 4, 1980-1984.
[Dias 2011] Dias, M.V.; Snee, W.C.; Bromfield, K.M.; Payne, R.J.; Palaninathan, S.K.; Ciulli, A.; Howard, N.I.; Abell, C.; Sacchettini, J.C.; Blundell, T.L. Structural investigation of inhibitor designs targeting 3-dehydroquinate dehydratase from the shikimate pathway of Mycobacterium tuberculosis (2011), Biochem. J., 436, 729-739.
[Peon 2010] Peon, A.; Otero, J.M.; Tizon, L.; Prazeres, V.F.; Llamas-Saiz, A.L.; Fox, G.C.; van Raaij, M.J.; Lamb, H.; Hawkins, A.R.; Gago, F.; Castedo, L.; Gonzalez-Bello, C. Understanding the key factors that control the inhibition of type II dehydroquinase by (2R)-2-benzyl-3-dehydroquinic acids (2010), ChemMedChem, 5, 1726-1733.
[Tran 2011] Tran, A.; Cergol, K.; West, N.; Randall, E.; Britton, W.; Bokhari, S.; Ibrahim, M.; Lapthorn, A.; Payne, R. Synthesis and evaluation of potent ene-yne inhibitors of type II dehydroquinases as tuberculosis drug leads (2011), ChemMedChem, 6, 262-265.
[Paz 2011] Paz, S.; Tizon, L.; Otero, J.; Llamas-Saiz, A.; Fox, G.; Van Raaij, M.; Lamb, H.; Hawkins, A.; Lapthorn, A.; Castedo, L.; Gonzalez-Bello, C. Tetrahydrobenzothiophene derivatives: conformationally restricted inhibitors of type II dehydroquinase (2011), ChemMedChem, 6, 266-272.
[Light 2011b] Light, S.H.; Minasov, G.; Shuvalova, L.; Duban, M.E.; Caffrey, M.; Anderson, W.F.; Lavie, A. Insights into the mechanism of type I dehydroquinate dehydratases from structures of reaction intermediates (2011), J. Biol. Chem., 286, 3531-3539.
[Tran 2010] Tran, A.; Cergol, K.; Britton, W.; Imran Bokhari, S.; Ibrahim, M.; Lapthorn, A.; Payne, R. Rapid assembly of potent type II dehydroquinase inhibitors via 'click' chemistry (2010), MedChemComm, 1, 271-275.
[Coderch 2014] Coderch, C.; Lence, E.; Peon, A.; Lamb, H.; Hawkins, A.R.; Gago, F.; Gonzalez-Bello, C. Mechanistic insight into the reaction catalysed by bacterial type II dehydroquinases (2014), Biochem. J., 458, 547-557.
[Blanco 2014] Blanco, B.; Sedes, A.; Peon, A.; Otero, J.M.; van Raaij, M.J.; Thompson, P.; Hawkins, A.R.; Gonzalez-Bello, C. Exploring the water-binding pocket of the type II dehydroquinase enzyme in the structure-based design of inhibitors (2014), J. Med. Chem., 57, 3494-3510.
[Ratia 2014] Ratia, K.; Light, S.H.; Antanasijevic, A.; Anderson, W.F.; Caffrey, M.; Lavie, A. Discovery of selective inhibitors of the Clostridium difficile dehydroquinate dehydratase (2014), PLoS ONE, 9, e89356.
[Light 2013] Light, S.H.; Anderson, W.F.; Lavie, A. Reassessing the type I dehydroquinate dehydratase catalytic triad: kinetic and structural studies of Glu86 mutants (2013), Protein Sci., 22, 418-424.
[Reiling 2014] Reiling, S.; Kelleher, A.; Matsumoto, M.; Robinson, G.; Asojo, O. Structure of type II dehydroquinase from Pseudomonas aeruginosa (2014), Acta Crystallogr. Sect. F, 70, 1485-1491 .
[Liu 2015] Liu, C.; Liu, Y.; Sun, Q.; Jiang, C.; Liu, S. Unraveling the kinetic diversity of microbial 3-dehydroquinate dehydratases of shikimate pathway (2015), AMB Express, 5, 007 .
[Maneiro 2014] Maneiro, M.; Peon, A.; Lence, E.; Otero, J.M.; Van Raaij, M.J.; Thompson, P.; Hawkins, A.R.; Gonzalez-Bello, C. Insights into substrate binding and catalysis in bacterial type I dehydroquinase (2014), Biochem. J., 462, 415-424 .
[Petersen 2015] Petersen, G.O.; Saxena, S.; Renuka, J.; Soni, V.; Yogeeswari, P.; Santos, D.S.; Bizarro, C.V.; Sriram, D. Structure-based virtual screening as a tool for the identification of novel inhibitors against Mycobacterium tuberculosis 3-dehydroquinate dehydratase (2015), J. Mol. Graph. Model., 60, 124-131 .
[Cheung 2014] Cheung, V.W.; Xue, B.; Hernandez-Valladares, M.; Go, M.K.; Tung, A.; Aguda, A.H.; Robinson, R.C.; Yew, W.S. Identification of polyketide inhibitors targeting 3-dehydroquinate dehydratase in the shikimate pathway of Enterococcus faecalis (2014), PLoS ONE, 9, e103598 .